Dimethylallyl diphosphate biosynthesis in Clarkia breweri (Fairy fans) (Eucharidium breweri)

Class: Isoprenoid biosynthesis

Sub-pathway: dimethylallyl diphosphate from isopentenyl diphosphate
Step 1 of 1: Isopentenyl-diphosphate Delta-isomerase I, gene IPI1, UniProt Q39472, EC 5.3.3.2
  isopentenyl diphosphate = dimethylallyl diphosphate [RHEA:23284]
Step 1 of 1: Isopentenyl-diphosphate Delta-isomerase II, gene IPI2, UniProt Q39471, EC 5.3.3.2
  isopentenyl diphosphate = dimethylallyl diphosphate [RHEA:23284]
